imidocarb dipropionate
Homo sapiens, Comparative Toxicogenomics Database, MeSH C031719

Imidocarb dipropionate results in decreased activity of protein:
- ACHE (PMID 33844597)
